MNXR194574: reaction in the MetaNetX namespace

Reaction: (8R)-8-hydroxynonanoyl-CoA + O2 = (2E,8R)-8-hydroxynonenoyl-CoA + H2O2
Mass and charge balanced.
Compounds:
- (8R)-8-hydroxynonanoyl-CoA (MNXM1128544; chebi:166978), C30H48N7O18P3S, charge -4, SMILES C[C@@H](O)CCCCCCC(=O)SCCNC(=O)CCNC(=O)[C@H](O)C(C)(C)COP(=O)([O-])OP(=O)([O-])OC[C@H]1O[C@@H](N2C=NC3=C2N=CN=C3N)[C@H](O)[C@@H]1OP(=O)([O-])[O-]
- O2 (MNXM735438; chebi:15379), O2, charge 0, SMILES O=O
- (2E,8R)-8-hydroxynonenoyl-CoA (MNXM1128545; chebi:166979), C30H46N7O18P3S, charge -4, SMILES C[C@@H](O)CCCC/C=C/C(=O)SCCNC(=O)CCNC(=O)[C@H](O)C(C)(C)COP(=O)([O-])OP(=O)([O-])OC[C@H]1O[C@@H](N2C=NC3=C2N=CN=C3N)[C@H](O)[C@@H]1OP(=O)([O-])[O-]
- H2O2 (MNXM732620; chebi:16240), H2O2, charge 0, SMILES [H]OO[H]

The same reaction in each source database:
- Rhea 66208: (8R)-8-hydroxynonanoyl-CoA + O2 = (2E,8R)-8-hydroxynonenoyl-CoA + H2O2
